17 alpha-hydroperoxypregnenolone
Rattus norvegicus, Comparative Toxicogenomics Database, MeSH C001363

17 alpha-hydroperoxypregnenolone results in increased expression of mRNA:
- Gsta2 (PMID 11502894)
